# Copper-transporting ATPase 2 (gene ATP7B, UniProt P35670, HMDBP02612, locus 13q14.3); also called Copper pump 2, WND/140 kDa, Wilson disease-associated protein

Organism: Homo sapiens
Type: transporter
EC: 7.2.2.8
Location: WND/140 kDa:Mitochondrion
General function: Involved in ATP binding
Specific function: Involved in the export of copper out of the cells, such as the efflux of hepatic copper into the bile.
Domains: Hydrolase (PF00702), E1-E2_ATPase (PF00122), HMA (PF00403)

## Associated metabolites
Copper; Adenosine triphosphate; ADP; Phosphate; Water; Cisplatin (PMID 18998134, 19470734, 19075668)

## Gene Ontology
Biological process: cellular copper ion homeostasis; lactation; response to copper ion; sequestering of calcium ion; intracellular copper ion transport; cellular zinc ion homeostasis; copper ion import; ATP biosynthetic process
Cellular component: mitochondrion; trans-Golgi network; Golgi membrane; late endosome; integral to plasma membrane
Component: cell part; membrane part; membrane; intrinsic to membrane; integral to membrane
Function: inorganic cation transmembrane transporter activity; adenyl ribonucleotide binding; binding; copper-exporting atpase activity; copper-transporting atpase activity; copper ion transmembrane transporter activity; transmembrane transporter activity; substrate-specific transmembrane transporter activity; ion transmembrane transporter activity; cation transmembrane transporter activity; atpase activity, coupled to transmembrane movement of ions; atpase activity, coupled to transmembrane movement of ions, phosphorylative mechanism; hydrolase activity, acting on acid anhydrides, catalyzing transmembrane movement of substances; metal ion transmembrane transporter activity; di-, tri-valent inorganic cation transmembrane transporter activity; metal ion binding; cation binding; transition metal ion binding; atp binding; adenyl nucleotide binding; transporter activity; hydrolase activity, acting on acid anhydrides; purine nucleoside binding; nucleoside binding; ion binding; hydrolase activity; catalytic activity; copper ion binding
Molecular function: copper-exporting ATPase activity; ATP binding; copper ion binding
Process: purine ribonucleoside triphosphate biosynthetic process; metabolic process; nitrogen compound metabolic process; cellular nitrogen compound metabolic process; nucleobase, nucleoside, nucleotide and nucleic acid metabolic process; nucleobase, nucleoside and nucleotide metabolic process; nucleoside phosphate metabolic process; nucleotide metabolic process; purine nucleotide metabolic process; purine nucleotide biosynthetic process; purine nucleoside triphosphate biosynthetic process; atp biosynthetic process; establishment of localization; transport; ion transport; copper ion transport; cation transport; metal ion transport; transition metal ion transport

## References
PMID 15057823, PMID 7833924, PMID 10334941, PMID 8298639, PMID 8298641, PMID 8250934, PMID 7626145, PMID 9307043, PMID 9600907, PMID 12968035, PMID 8533760, PMID 8938442, PMID 8931691, PMID 8782057, PMID 9311736, PMID 9772425, PMID 9222767, PMID 8980283, PMID 9887381, PMID 9482578, PMID 9554743, PMID 9452121, PMID 9671269, PMID 9829905, PMID 10194254, PMID 10447265, PMID 10502776, PMID 10502777, PMID 10051024, PMID 10544227, PMID 10453196, PMID 11216666, PMID 11093740, PMID 10790207, PMID 10721669, PMID 11043508, PMID 11180609, PMID 11690702, PMID 11243728, PMID 11954751, PMID 12544487, PMID 12325021, PMID 12376745, PMID 14986826, PMID 14639035, PMID 15024742, PMID 15557537, PMID 14966923, PMID 15845031, PMID 15811015, PMID 15952988, PMID 16207219, PMID 16283883, PMID 16088907, PMID 15967699, PMID 17718866, PMID 18373411, PMID 18203200